Organism: Homo sapiens

Regulation collected from pathway and interaction resources:
1. STAT3 (Signal transducer and activator of transcription 3) induces transcription of [this gene product] [ExTRI, NTNU.Curated; PMID 21749909]

Intercellular roles and location: cell surface, cell surface ligand, ecm, extracellular, intracellular, ligand, plasma membrane, plasma membrane transmembrane, secreted, transmembrane, transmembrane predicted

Target: SECTM1
Identifier: Q8WVN6
Protein name: Secreted and transmembrane protein 1